Pathway figure: Illustrates the MAPK and NFKB signaling pathways activated by pro-inflammatory stimuli such as LPS, IL-1, IL-26, TNFA, and PAMPs
Paper: New Insights in Natural Bioactive Compounds for Periodontal Disease: Advanced Molecular Mechanisms and Therapeutic Potential. Nada Tawfig Hashim, et al. Molecules. 2025 Feb;30(4). PMC11858609, F6
Text mining of the figure suggests these Homo sapiens genes: PGD, MT-CO2, TLR4

Caption: Illustrates the MAPK and NF-κB signaling pathways activated by pro-inflammatory stimuli such as LPS, IL-1, IL-26, TNF-α, and PAMPs. Upon activation, the MAPK pathway phosphorylates ERK, JNK, and P38, leading to the transcription of pro-inflammatory mediators (COX2, PGD, MMPs, TNF, and IL-1β) through AP1. Concurrently, the NF-κB pathway involves phosphorylation and degradation of IκBα, enabling NF-κB to translocate into the nucleus and drive inflammatory gene expression. The figure highlights the inhibitory effects of quercetin, baicalin, and resveratrol, which block phosphorylation in the MAPK pathway, reducing inflammation and cytokine production. Created with BioRender.com
